Npr2 mouse PMID:29501420
Organism: Mus musculus
Type: Gene Ontology causal activity model

Activities:
1. activity of Nppc [PMID 29501420]
   part of: negative regulation of neuron apoptotic process [PMID 29501420]
2. activity of Nppc [PMID 29501420]
   part of: response to decreased oxygen levels [PMID 29501420]
3. activity of Nppc [PMID 29501420]
   part of: response to axon injury [PMID 29501420]
4. activity of Nppc [PMID 29501420]
   part of: response to wounding [PMID 29501420]
5. activity of Nppc [PMID 29501420]
   part of: multicellular organismal locomotion [PMID 29501420]
6. activity of Nppc [PMID 29501420]
   part of: response to oxygen-glucose deprivation [PMID 29501420]
7. activity of Npr2 [PMID 29501420]
   part of: neuron apoptotic process [PMID 29501420]

Gene products: Nppc, Npr2